Regulon: Caur_3587 regulon
Organism: Chloroflexus aggregans DSM 9485
Source: RegPrecise 3
Regulator type: Transcription factor
Regulation mode: repressor
Size: 2 genes in 2 operons
Method: comparative genomics reconstruction; positions are relative to the first gene's start codon
Regulator family: ArsR
Regulator locus tag: Cagg_0492
Regulog: Caur_3587 - Chloroflexia

Regulated operons:
- Caur_3587. Site: ATATTGACAATTGTCAATAT at -59 (score 6.5). Genes: Caur_3587 (Cagg_0492): transcriptional regulator, ArsR family.
- PF07992. Site: TTATTGATGTATGTCAATAT at -89 (score 5.9). Genes: PF07992 (Cagg_0491): FAD-dependent pyridine nucleotide-disulphide oxidoreductase.
